EC 1.1.2.7: methanol dehydrogenase (cytochrome c) (BRENDA) (part 3 of 3)

Protein in Methyloversatilis universalis: gene mdh2, the organism lacks gene mxaFI, which encodes the wide-spread dimeric methanol dehydrogenase [Kalyuzhnaya 2008]
Natural substrates and products in Methyloversatilis universalis: methanol dehydrogenase is a key enzyme in utilization of methane and methanol by methylotrophic proteobacteria [Kalyuzhnaya 2008]
Substrates and products in Methyloversatilis universalis: ethanol + 2,6-dichlorophenolindophenol -> acetaldehyde + reduced 2,6-dichlorophenolindophenol (reduction of the acceptor 2,6-dichlorophenolindophenol is mediated by phenazine methosulfate) [Kalyuzhnaya 2008]; methanol + 2,6-dichlorophenolindophenol -> formaldehyde + reduced 2,6-dichlorophenolindophenol (reduction of the acceptor 2,6-dichlorophenolindophenol is mediated by phenazine methosulfate) [Kalyuzhnaya 2008]; n-butanol + 2,6-dichlorophenolindophenol -> butyraldehyde + reduced 2,6-dichlorophenolindophenol (reduction of the acceptor 2,6-dichlorophenolindophenol is mediated by phenazine methosulfate) [Kalyuzhnaya 2008]; n-propanol + 2,6-dichlorophenolindophenol -> propionaldehyde + reduced 2,6-dichlorophenolindophenol (reduction of the acceptor 2,6-dichlorophenolindophenol is mediated by phenazine methosulfate) [Kalyuzhnaya 2008]
Cofactors in Methyloversatilis universalis: phenazine methosulfate (mediates reduction of 2,6-dichlorophenol-indophenol) [Kalyuzhnaya 2008]; pyrroloquinoline quinone (dependent on) [Kalyuzhnaya 2008]
Activators (+) in Methyloversatilis universalis: NH4Cl (essential activator) [Kalyuzhnaya 2008]
KM in Methyloversatilis universalis: 0.01 mM for methanol (pH 7.5, 22°C) [Kalyuzhnaya 2008]; 0.05 mM for ethanol (pH 7.5, 22°C) [Kalyuzhnaya 2008]; 0.5 mM for n-butanol (pH 7.5, 22°C) [Kalyuzhnaya 2008]; 0.5 mM for n-Propanol (pH 7.5, 22°C) [Kalyuzhnaya 2008]
Localisation in Methyloversatilis universalis: periplasm [Kalyuzhnaya 2008]
Subunits in Methyloversatilis universalis: monomer (in contrast to other two-subunit pyrroloquinoline quinone-dependent quinoprotein methanol dehydrogenases, wide-spread in Burkholderiales, the enzyme from Methyloversatilis universalis strain FAM5 is a monosubunit protein) [Kalyuzhnaya 2008]
pH optimum in Methyloversatilis universalis: 7.5 (assay at) [Kalyuzhnaya 2008]
Temperature optimum in Methyloversatilis universalis: 22 °C (assay at room temperature) [Kalyuzhnaya 2008]
Cloning in Methyloversatilis universalis: gene mdh2, DNA and amino acid sequence determination and analysis, phylogenetic analysis [Kalyuzhnaya 2008]
Names used in Methyloversatilis universalis: Mdh2 is a type I alcohol dehydrogenase [Kalyuzhnaya 2008]; pyrroloquinoline quinone-dependent quinoprotein methanol dehydrogenase [Kalyuzhnaya 2008]

Protein in Diplococcus sp. / Paracoccus pantotrophus / Pseudomonas sp. / Rhodoblastus acidophilus: studied in [Gvozdev 2012]
Reaction and mechanism in Diplococcus sp. / Paracoccus pantotrophus / Pseudomonas sp. / Rhodoblastus acidophilus: a primary alcohol + 2 ferricytochrome cL = an aldehyde + 2 ferrocytochrome cL + 2 H+ (mechanism of methanol oxidation by QMDH, overview) [Gvozdev 2012]
Natural substrates and products in Diplococcus sp. / Paracoccus pantotrophus / Pseudomonas sp. / Rhodoblastus acidophilus: methanol + 2 ferricytochrome cL -> formaldehyde + 2 ferrocytochrome cL + 2 H+ (cytochrome c is the natural electron acceptor) [Gvozdev 2012]
Substrates and products in Diplococcus sp. / Paracoccus pantotrophus / Pseudomonas sp. / Rhodoblastus acidophilus: methanol + 2 ferricytochrome cL -> formaldehyde + 2 ferrocytochrome cL + 2 H+ [Gvozdev 2012]; 1,6-dichlorophenolindophenol, N,N,N',N'-tetramethyl-4-phenylenediamine, and 2,2'-azino-bis(3-ethylbenzthiazoline-6-sulfuric acid) can act as artificial electron acceptors. The artificial electron acceptors cannot be directly reduced by the enzyme. Their reduction requires the presence of phenazine ethosulfate or phenazine methosulfate. Electrons are transferred from an oxidizing substrate to the PQQ moiety, and protons are released into the cytoplasm. The reduced PQQ moiety donates electrons to cytochrome c one after the other, yielding the semiquinone form of PQQ [Gvozdev 2012]
Cofactors in Diplococcus sp. / Paracoccus pantotrophus / Pseudomonas sp. / Rhodoblastus acidophilus: pyrroloquinoline quinone (i.e. PQQ or 4,5-dihydro-4,5-dioxo-1H-pyrrolo[2,3f]quinoline-2,7,9-tricarboxylic acid, essentially required, binding structure) [Gvozdev 2012]
Metals and ions in Diplococcus sp. / Paracoccus pantotrophus / Pseudomonas sp. / Rhodoblastus acidophilus: Ca2+ (active site of QMDH contains one Ca2+ ion, removal of Ca2+ ions results in the loss of the enzyme activity, important role of Ca2+ in the catalysis) [Gvozdev 2012]
Localisation in Diplococcus sp. / Paracoccus pantotrophus / Pseudomonas sp. / Rhodoblastus acidophilus: membrane [Gvozdev 2012]; soluble [Gvozdev 2012]
Subunits in Diplococcus sp. / Paracoccus pantotrophus / Pseudomonas sp. / Rhodoblastus acidophilus: the enzyme shows a propeller structure, QMDH contains a disulfide structure that is similar to the analogous structure in QEDH, EC 1.1.5.5 [Gvozdev 2012]
Names used in Diplococcus sp. / Paracoccus pantotrophus / Pseudomonas sp. / Rhodoblastus acidophilus: PQQ-dependent methanol dehydrogenase [Gvozdev 2012]; QMDH [Gvozdev 2012]; quinone-dependent alcohol dehydrogenase [Gvozdev 2012]; quinoprotein methanol dehydrogenase [Gvozdev 2012]

Protein in Paracoccus denitrificans: studied in [Gvozdev 2012]
Reaction and mechanism in Paracoccus denitrificans: a primary alcohol + 2 ferricytochrome cL = an aldehyde + 2 ferrocytochrome cL + 2 H+ (mechanism of methanol oxidation by QMDH, overview) [Gvozdev 2012]
Natural substrates and products in Paracoccus denitrificans: methanol + 2 ferricytochrome cL -> formaldehyde + 2 ferrocytochrome cL + 2 H+ (cytochrome c is the natural electron acceptor. Paracoccus denitrificans contains constitutive cytochrome cL, but synthesis of cytochromes c551i and c553i is induced while growing on methanol, structures, overview) [Gvozdev 2012]
Substrates and products in Paracoccus denitrificans: methanol + 2 ferricytochrome cL -> formaldehyde + 2 ferrocytochrome cL + 2 H+ [Gvozdev 2012]; 1,6-dichlorophenolindophenol, N,N,N',N'-tetramethyl-4-phenylenediamine, and 2,2'-azino-bis(3-ethylbenzthiazoline-6-sulfuric acid) can act as artificial electron acceptors. The artificial electron acceptors cannot be directly reduced by the enzyme. Their reduction requires the presence of phenazine ethosulfate or phenazine methosulfate. Electrons are transferred from an oxidizing substrate to the PQQ moiety, and protons are released into the cytoplasm. The reduced PQQ moiety donates electrons to cytochrome c one after the other, yielding the semiquinone form of PQQ [Gvozdev 2012]
Cofactors in Paracoccus denitrificans: pyrroloquinoline quinone (i.e. PQQ or 4,5-dihydro-4,5-dioxo-1H-pyrrolo[2,3f]quinoline-2,7,9-tricarboxylic acid, essentially required, binding structure) [Gvozdev 2012]
Metals and ions in Paracoccus denitrificans: Ca2+ (active site of QMDH contains one Ca2+ ion, removal of Ca2+ ions results in the loss of the enzyme activity, important role of Ca2+ in the catalysis) [Gvozdev 2012]
Localisation in Paracoccus denitrificans: membrane [Gvozdev 2012]; soluble [Gvozdev 2012]
Subunits in Paracoccus denitrificans: the enzyme shows a propeller structure, QMDH contains a disulfide structure that is similar to the analogous structure in QEDH, EC 1.1.5.5 [Gvozdev 2012]
Names used in Paracoccus denitrificans: PQQ-dependent methanol dehydrogenase [Gvozdev 2012]; QMDH [Gvozdev 2012]; quinone-dependent alcohol dehydrogenase [Gvozdev 2012]; quinoprotein methanol dehydrogenase [Gvozdev 2012]

Protein in Methylophilus methylotrophus W3A1: studied in [Leopoldini 2007, Gvozdev 2012]; P38539, moxI (P38540) (P38539 (large subunit, alpha) and P38540 (small subunit, beta)) [Xia 1992, Zheng 1997, Zheng 2001]; P38539 [Li 2011]
Natural substrates and products in Methylophilus methylotrophus W3A1: a primary alcohol + 2 ferricytochrome cL -> an aldehyde + 2 ferrocytochrome cL + 2 H+ [Li 2011]; methanol + 2 ferricytochrome cL -> formaldehyde + 2 ferrocytochrome cL + 2 H+ (cytochrome c is the natural electron acceptor) [Gvozdev 2012]
Substrates and products in Methylophilus methylotrophus W3A1: methanol + 2 ferricytochrome cL -> formaldehyde + 2 ferrocytochrome cL + 2 H+ [Gvozdev 2012]; 1,6-dichlorophenolindophenol, N,N,N',N'-tetramethyl-4-phenylenediamine, and 2,2'-azino-bis(3-ethylbenzthiazoline-6-sulfuric acid) can act as artificial electron acceptors. The artificial electron acceptors cannot be directly reduced by the enzyme. Their reduction requires the presence of phenazine ethosulfate or phenazine methosulfate. Electrons are transferred from an oxidizing substrate to the PQQ moiety, and protons are released into the cytoplasm. The reduced PQQ moiety donates electrons to cytochrome c one after the other, yielding the semiquinone form of PQQ [Gvozdev 2012]

Protein in Methyloversatilis universalis FAM5: gene mdh2, the organism lacks gene mxaFI, which encodes the wide-spread dimeric methanol dehydrogenase [Kalyuzhnaya 2008]
Natural substrates and products in Methyloversatilis universalis FAM5: methanol dehydrogenase is a key enzyme in utilization of methane and methanol by methylotrophic proteobacteria [Kalyuzhnaya 2008]
Substrates and products in Methyloversatilis universalis FAM5: ethanol + 2,6-dichlorophenolindophenol -> acetaldehyde + reduced 2,6-dichlorophenolindophenol (reduction of the acceptor 2,6-dichlorophenolindophenol is mediated by phenazine methosulfate) [Kalyuzhnaya 2008]; methanol + 2,6-dichlorophenolindophenol -> formaldehyde + reduced 2,6-dichlorophenolindophenol (reduction of the acceptor 2,6-dichlorophenolindophenol is mediated by phenazine methosulfate) [Kalyuzhnaya 2008]; n-butanol + 2,6-dichlorophenolindophenol -> butyraldehyde + reduced 2,6-dichlorophenolindophenol (reduction of the acceptor 2,6-dichlorophenolindophenol is mediated by phenazine methosulfate) [Kalyuzhnaya 2008]; n-propanol + 2,6-dichlorophenolindophenol -> propionaldehyde + reduced 2,6-dichlorophenolindophenol (reduction of the acceptor 2,6-dichlorophenolindophenol is mediated by phenazine methosulfate) [Kalyuzhnaya 2008]

Protein in Methylophaga aminisulfidivorans MPT: A3FJ51 (small subunit; genes mxaF and mxaI, encoding the large and small subunit) [Choi 2011]; mxaJ (A3FJ49), A3FJ51 (mxaJ (A3FJ49): gene mxaJ; mxaFJGIR gene cluster encoding the large and small subunits, and protein mxaJ, organized in an operon and are transcribed as a single mRNA; A3FJ51: small subunit; mxaFJGIR gene cluster encoding the large and small subunits, and protein mxaJ, organized in an operon and are transcribed as a single mRNA) [Kim 2012]
Natural substrates and products in Methylophaga aminisulfidivorans MPT: methanol + 2 cytochrome cL -> formaldehyde + 2 reduced cytochrome cL [Choi 2011, Kim 2012]
Substrates and products in Methylophaga aminisulfidivorans MPT: methanol + 2 2,6-dichlorophenolindophenol -> formaldehyde + 2 reduced 2,6-dichlorophenolindophenol (in the activity assay phenazine ethosulfate is used as primary electron acceptor, and 2,6-dichlorophenol indophenol as a terminal acceptor) [Kim 2012]; methanol + 2 2,6-dichlorophenolindophenol -> formaldehyde + 2 reduced 2,6-dichlorophenolindophenol (in the activity assay phenazine ethosulfate is used as primary electron acceptor, and 2,6-dichlorophenolindophenol as a terminal acceptor) [Kim 2012]; methanol + 2 cytochrome cL -> formaldehyde + 2 reduced cytochrome cL (native enzyme with pyrroloquinoline quinone as a prosthetic group and cytochrome cL as the primary electron acceptor) [Kim 2012]

Protein in Hyphomicrobium denitrificans A3151: studied in [Nojiri 2006, Nojiri 2005]
Natural substrates and products in Hyphomicrobium denitrificans A3151: methanol + 2 oxidized cytochrome cL -> formaldehyde + 2 reduced cytochrome cL (way of electron transfer from methanol to O2, overview) [Nojiri 2006]; methanol + ferricytochrome cL -> formaldehyde + ferrocytochrome cL [Nojiri 2006]
Substrates and products in Hyphomicrobium denitrificans A3151: methanol + 2 oxidized cytochrome cL -> formaldehyde + 2 reduced cytochrome cL [Nojiri 2006]

Protein in Acidomonas methanolica: strains NRIC0498T, LMG1667 and NRIC0554 [Suzuki 2009]
Substrates and products in Acidomonas methanolica: methanol + NAD+ -> formaldehyde + NADH + H+ (strains grow on methanol) [Suzuki 2009]
Names used in Acidomonas methanolica: MDH [Suzuki 2009]; mxaF [Suzuki 2009]

Protein in Methylophaga aminisulfidivorans MP: A3FJ48, A3FJ51, mxaJ (A3FJ49) (subunits alpha and beta, and extracellular solute-binding protein MxaJ; an aquatic methylotrophic bacterium isolated from the sea waters of Mokpo, South Korea, a neutrophilic, moderately halophilic, and vitamin B12-independent facultative methylotroph) [Ghosh 2020]; A3FJ48, A3FJ51, mxaJ (A3FJ49) (subunits alpha and beta, and extracellular solute-binding protein MxaJ) [Myung Choi 2017]
Natural substrates and products in Methylophaga aminisulfidivorans MP: methanol + 2 cytochrome cL -> formaldehyde + 2 reduced cytochrome cL [Ghosh 2020, Myung Choi 2017]

Protein in Methylorubrum extorquens ATCC 14718 / DSM 1338 / JCM 2805 / NCIMB 9133 / AM1: moxF (P16027), moxI (P14775) (P16027 (large subunit, alpha) and P14775 (small subunit, beta)) [Liu 2006, Avezoux 1995]
Substrates and products in Methylorubrum extorquens ATCC 14718 / DSM 1338 / JCM 2805 / NCIMB 9133 / AM1: methanol + ferricytochrome cL -> formaldehyde + ferrocytochrome cL (the reaction includes an electron transfer from the quinol PQQH2 to the electron acceptor cytochrome CL mediated by the disulfide structure of the active site, the active site of MDH involves Trp243 that forms the base of the active site chamber, and the Cys103-Cys104 disulfide ring and the pyrroloquinoline quinone prosthetic group, which is in the semiquinone form having the oxygen of the C4 carbonyl displaced out of the plane of the ring, overview) [Avezoux 1995]

Protein in Methylobacterium oryzae / Methylorubrum rhodesianum: isolated from seawater, gene mxaF [Wang 2007]
Cloning in Methylobacterium oryzae / Methylorubrum rhodesianum: gene mxaF, DNA and amino acid sequence determination and analysis, genotypic and phylogenetic analysis and species verfication, overview [Wang 2007]

Protein in Methylorubrum salsuginis: sp. nov., isolated from seawater, gene mxaF [Wang 2007]
Cloning in Methylorubrum salsuginis: gene mxaF, DNA and amino acid sequence determination and analysis, genotypic and phylogenetic analysis and species verfication, overview [Wang 2007]

Protein in Methylosinus sp. WI 14: studied in [Grosse 1998]
Substrates and products in Methylosinus sp. WI 14: broad substrate specificity, MDH from Methylosinus sp. strain WI 14 oxidises only primary alcohols up to octanol and several aldehydes [Grosse 1998]

Protein in Methylorubrum extorquens NCIMB 9133: moxF (P16027), moxI (P14775) (P16027 (large subunit, alpha) and P14775 (small subunit, beta)) [Richardson 1992]

Protein in Methylophilus sp. W3A1: studied in [White 1993]

Protein in Methylobacterium oryzae MP1 / Methylorubrum rhodesianum MP2: isolated from seawater, gene mxaF [Wang 2007]

Protein in no activity in Acetobacter lovaniensis / no activity in Acetobacter malorum / no activity in Acetobacter malorum DSM 14337T / no activity in Acetobacter pomorum / no activity in Acetobacter pomorum DSM 11825T: studied in [Suzuki 2009]

References:
[Nojiri 2006] Nojiri, M.; Hira, D.; Yamaguchi, K.; Okajima, T.; Tanizawa, K.; Suzuki, S. Crystal structures of cytochrome c(L) and methanol dehydrogenase from Hyphomicrobium denitrificans: structural and mechanistic insights into interactions between the two proteins (2006), Biochemistry, 45, 3481-3492.
[Liu 2006] Liu, Q.; Kirchhoff, J.R.; Faehnle, C.R.; Viola, R.E.; Hudson, R.A. A rapid method for the purification of methanol dehydrogenase from Methylobacterium extorquens (2006), Protein Expr. Purif., 46, 316-320.
[Leopoldini 2007] Leopoldini, M.; Russo, N.; Toscano, M. The preferred reaction path for the oxidation of methanol by PQQ-containing methanol dehydrogenase: addition-elimination versus hydride-transfer mechanism (2007), Chem. Eur. J., 13, 2109-2117.
[Nojiri 2005] Nojiri, M.; Hira, D.; Yamaguchi, K.; Okajima, T.; Tanizawa, K.; Suzuki, S. Preparation and characterization of Ca2+-free methanol dehydrogenase from Hyphomicrobium denitrificans A3151 (2005), Chem. Lett., 34, 1036-1037.
[Richardson 1992] Richardson, I.W.; Anthony, C. Characterization of mutant forms of the quinoprotein methanol dehydrogenase lacking an essential calcium ion (1992), Biochem. J., 287, 709-715.
[Avezoux 1995] Avezoux, A.; Goodwin, M.G.; Anthony, C. The role of the novel disulphide ring in the active site of the quinoprotein methanol dehydrogenase from Methylobacterium extorquens (1995), Biochem. J., 307, 735-741.
[White 1993] White, S.; Boyd, G.; Mathews, F.S.; Xia, Z.X.; Dai, W.W.; Zhang, Y.F.; Davidson, V.L. The active site structure of the calcium-containing quinoprotein methanol dehydrogenase (1993), Biochemistry, 32, 12955-12958.
[Wang 2007] Wang, X.; Sahr, F.; Xue, T.; Sun, B. Methylobacterium salsuginis sp. nov., isolated from seawater (2007), Int. J. Syst. Evol. Microbiol., 57, 1699-1703.
[Kalyuzhnaya 2008] Kalyuzhnaya, M.G.; Hristova, K.R.; Lidstrom, M.E.; Chistoserdova, L. Characterization of a novel methanol dehydrogenase in representatives of Burkholderiales: implications for environmental detection of methylotrophy and evidence for convergent evolution (2008), J. Bacteriol., 190, 3817-3823.
[Grosse 1998] Grosse, S.; Voigt, C.; Wendlandt, K.D.; Kleber, H.P. Purification and properties of methanol dehydrogenase from Methylosinus sp. WI 14 (1998), J. Basic Microbiol., 38, 189-196.
[Xia 1992] Xia, Z.X.; Dai, W.W.; Xiong, J.P.; Hao, Z.P.; Davidson, V.L.; White, S.; Mathews, F.S. The three-dimensional structures of methanol dehydrogenase from two methylotrophic bacteria at 2.6-A resolution (1992), J. Biol. Chem., 267, 22289-22297.
[Zheng 1997] Zheng, Y.J.; Bruice, T.C. Conformation of coenzyme pyrroloquinoline quinone and role of Ca2+ in the catalytic mechanism of quinoprotein methanol dehydrogenase (1997), Proc. Natl. Acad. Sci. USA, 94, 11881-11886.
[Zheng 2001] Zheng, Y.J.; Xia Zx, Y.J.; Chen Zw, Y.J.; Mathews, F.S.; Bruice, T.C. Catalytic mechanism of quinoprotein methanol dehydrogenase: A theoretical and x-ray crystallographic investigation (2001), Proc. Natl. Acad. Sci. USA, 98, 432-434.
[Suzuki 2009] Suzuki, R.; Lisdiyanti, P.; Komagata, K.; Uchimura, T. MxaF gene, a gene encoding alpha subunit of methanol dehydrogenase in and false growth of acetic acid bacteria on methanol (2009), J. Gen. Appl. Microbiol., 55, 101-110.
[Choi 2011] Choi, J.M.; Kim, H.G.; Kim, J.S.; Youn, H.S.; Eom, S.H.; Yu, S.L.; Kim, S.W.; Lee, S.H. Purification, crystallization and preliminary X-ray crystallographic analysis of a methanol dehydrogenase from the marine bacterium Methylophaga aminisulfidivorans MP(T) (2011), Acta Crystallogr. Sect. F, 67, 513-516.
[Li 2011] Li, J.; Gan, J.H.; Mathews, F.S.; Xia, Z.X. The enzymatic reaction-induced configuration change of the prosthetic group PQQ of methanol dehydrogenase (2011), Biochem. Biophys. Res. Commun., 406, 621-626.
[Gvozdev 2012] Gvozdev, A.; Tukhvatullin, I.; Gvozdev, R. Quinone-dependent alcohol dehydrogenases and FAD-dependent alcohol oxidases (2012), Biochemistry, 77, 843-856.
[Kim 2012] Kim, H.G.; Han, G.H.; Kim, D.; Choi, J.S.; Kim, S.W. Comparative analysis of two types of methanol dehydrogenase from Methylophaga aminisulfidivorans MPT grown on methanol (2012), J. Basic Microbiol., 52, 141-149.
[Ghosh 2020] Ghosh, S.; Dhanasingh, I.; Ryu, J.; Kim, S.W.; Lee, S.H. Crystal structure of cytochrome cL from the aquatic methylotrophic bacterium Methylophaga aminisulfidivorans MP (2020), J. Microbiol. Biotechnol., 30, 1261-1271 .
[Myung Choi 2017] Myung Choi, J.; Cao, T.P.; Wouk Kim, S.; Ho Lee, K.; Haeng Lee, S. MxaJ structure reveals a periplasmic binding protein-like architecture with unique secondary structural elements (2017), Proteins, 85, 1379-1386 .